MNXR133890: reaction in the MetaNetX namespace

Reaction: 2-butenoic acid + 4 H(+) + CoA = but-2-enoyl-CoA + H2O
Mass and charge balanced.
Compounds:
- 2-butenoic acid (MNXM1107966; chebi:17217), C4H6O2, charge 0, SMILES CC=CC(=O)O
- H(+) (MNXM1; mnx:PROTON), H, charge 1, SMILES [H+]
- CoA (MNXM727276; chebi:57287), C21H32N7O16P3S, charge -4, SMILES CC(C)(COP(=O)([O-])OP(=O)([O-])OC[C@H]1O[C@@H](N2C=NC3=C2N=CN=C3N)[C@H](O)[C@@H]1OP(=O)([O-])[O-])[C@@H](O)C(=O)NCCC(=O)NCCS
- but-2-enoyl-CoA (MNXM1363935; chebi:36926), C25H40N7O17P3S, charge 0, SMILES CC=CC(=O)SCCNC(=O)CCNC(=O)[C@H](O)C(C)(C)COP(=O)(O)OP(=O)(O)OC[C@H]1O[C@@H](N2C=NC3=C2N=CN=C3N)[C@H](O)[C@@H]1OP(=O)(O)O
- H2O (WATER; mnx:WATER), H2O, charge 0, SMILES [H]O[H]
EC numbers: 2.3.3.13 (2-isopropylmalate synthase); 3.1.2; 3.1.2.20 (acyl-CoA hydrolase); 3.1.2.23 (4-hydroxybenzoyl-CoA thioesterase)

The same reaction in each source database:
- SABIO-RK 9663: H2O + Crotonoyl-CoA = Coenzyme A + 2-Butenoate
